Lman1 (MGI:MGI:1917611)
Organism: Mus musculus
Type: Gene Ontology causal activity model

Annotated activities:
- Lman1 acts causally upstream of or within endoplasmic reticulum to Golgi vesicle-mediated transport [PMID 11850423]
- Lman1 acts causally upstream of or within endoplasmic reticulum organization (occurs in fibroblast) [PMID 21795745]
Other statements:
- Lman1 (located in COPII-coated ER to Golgi transport vesicle) [PMID 19966784]
- Lman1 (located in Golgi apparatus (part of liver)) [PMID 10787428]
- Lman1 (located in Golgi apparatus) [PMID 11784862]
- Lman1 (located in endoplasmic reticulum-Golgi intermediate compartment) [PMID 15452145]
- Lman1 (located in endoplasmic reticulum-Golgi intermediate compartment) [PMID 25208654]
- Lman1 (located in sarcomere) [PMID 14728599]